iLF82_1304: Intracellular demand
Organism: Escherichia coli LF82
7 reactions.

Boundary reactions, cytosol, leaves the system: Oxamate; P-Cresol; 5'-deoxyribose; Aminoacetaldehyde; S-Adenosyl-4-methylthio-2-oxobutanoate; (2R,4S)-2-methyl-2,3,3,4-tetrahydroxytetrahydrofuran.
Boundary reactions, periplasm, leaves the system: 2 3 2'3' Tetrakis beta hydroxymyristoyl D glucosaminyl 1 6 beta D glucosamine 1 4' bisphosphate.